Relations between molecules in a Homo sapiens pathway from HumanCyc.
Pathway Commons derived these pairs by rule from the database's reactions. Any PMIDs belong to those reactions, and may not test the pair.

- DIO1 catalyses a step that precedes the step catalysed by DIO3 [PMID 7593630, 12586771, 12746313, 16131326, 16935842, 17105838 and 3 more].
- DIO2 catalyses a step that precedes the step catalysed by DIO3 [PMID 7593630, 10403186, 11108274, 12586771, 12746313, 18339710 and 3 more].
- DIO3 catalyses a step that precedes the step catalysed by DIO1 [PMID 12746313, 18339710, 18821722]; DIO2 [PMID 11108274, 12746313, 18339710, 18821722].
- hydrogen donor is consumed under control of DIO1; DIO2 [PMID 10403186, 11108274, 12586771, 18339710, 18821722]; DIO3 [PMID 7593630, 12586771, 12746313, 18339710, 18821722].
- Each of 3,3'-diiodo-L-thyronine zwitterion, (2S)-2-amino-3-[4-(4-hydroxyphenoxy)-3,5-diiodophenyl]propanoic acid is consumed under control of DIO3 [PMID 18821722].
- 3',5'-diiodo-L-thyronine is consumed under control of DIO1; DIO2 [PMID 18821722].
- 3,3',5-triiodo-L-thyronine zwitterion is consumed under control of DIO3 [PMID 7593630, 12586771, 12746313, 18821722].
- 3,3',5'-triiodo-L-thyronine zwitterion is consumed under control of DIO1; DIO2 [PMID 11108274, 18821722]; DIO3 [PMID 18821722].
- L-thyroxine zwitterion is consumed under control of DIO1; DIO2 [PMID 10403186, 11108274, 12586771, 18821722]; DIO3 [PMID 12746313, 18821722].
- hydrogen donor is used to produce acceptor [PMID 3107223, 3931955, 6406469, 9378846, 10027795, 11050152 and 4 more]; (2S)-2-amino-3-[4-(4-hydroxyphenoxy)-3,5-diiodophenyl]propanoic acid, 3',5'-diiodo-L-thyronine, 3,3',5'-triiodo-L-thyronine zwitterion, 3,3',5-triiodo-L-thyronine zwitterion, 3,3'-diiodo-L-thyronine zwitterion, L-thyronine, iodide.
- Each of 3,3'-diiodo-L-thyronine zwitterion, 3',5'-diiodo-L-thyronine, (2S)-2-amino-3-[4-(4-hydroxyphenoxy)-3,5-diiodophenyl]propanoic acid is used to produce acceptor, iodide.
- 3,3',5-triiodo-L-thyronine zwitterion is used to produce (2S)-2-amino-3-[4-(4-hydroxyphenoxy)-3,5-diiodophenyl]propanoic acid, 3,3'-diiodo-L-thyronine zwitterion, acceptor, iodide.
- 3,3',5'-triiodo-L-thyronine zwitterion is used to produce 3',5'-diiodo-L-thyronine, 3,3'-diiodo-L-thyronine zwitterion, acceptor, iodide.
- L-thyroxine zwitterion is used to produce 3,3',5'-triiodo-L-thyronine zwitterion, 3,3',5-triiodo-L-thyronine zwitterion, acceptor, iodide.
- DIO1 controls production of 3,3',5-triiodo-L-thyronine zwitterion, 3,3'-diiodo-L-thyronine zwitterion, acceptor; iodide [PMID 1400883, 7593630, 12419801].
- DIO2 controls production of acceptor [PMID 10403186, 11108274, 12586771, 18339710, 18821722]; iodide [PMID 1400883, 7593630, 10403186, 11108274, 12419801, 12586771 and 2 more]; 3,3'-diiodo-L-thyronine zwitterion [PMID 11108274, 18821722]; 3,3',5-triiodo-L-thyronine zwitterion [PMID 10403186, 11108274, 12586771, 18821722].
- DIO3 controls production of acceptor [PMID 7593630, 12586771, 12746313, 18339710, 18821722]; iodide [PMID 1400883, 7593630, 12419801, 12586771, 12746313, 18339710 and 1 more]; 3,3'-diiodo-L-thyronine zwitterion [PMID 7593630, 12586771, 12746313, 18821722]; 3',5'-diiodo-L-thyronine, L-thyronine [PMID 18821722]; 3,3',5'-triiodo-L-thyronine zwitterion [PMID 12746313, 18821722].
- hydrogen donor reacts with (2S)-2-amino-3-[4-(4-hydroxyphenoxy)-3,5-diiodophenyl]propanoic acid, 3',5'-diiodo-L-thyronine, 3,3',5'-triiodo-L-thyronine zwitterion, 3,3',5-triiodo-L-thyronine zwitterion, 3,3'-diiodo-L-thyronine zwitterion, L-thyroxine zwitterion.

Genes (3): DIO1, DIO2, DIO3
Small molecules (10): (2S)-2-amino-3-[4-(4-hydroxyphenoxy)-3,5-diiodophenyl]propanoic acid; 3',5'-diiodo-L-thyronine; 3,3',5'-triiodo-L-thyronine zwitterion; 3,3',5-triiodo-L-thyronine zwitterion; 3,3'-diiodo-L-thyronine zwitterion; L-thyronine; L-thyroxine zwitterion; acceptor; hydrogen donor; iodide

Pathway: thyroid hormone metabolism I (via deiodination)